UDP-N-acetylmuramoyl-L-alanyl-gamma-D-glutamyl-meso-2,6-diaminopimeloyl-D-alanyl-D-alanine:undecaprenyl-phosphate phospho-N-acetylmuramoyl-pentapeptide-transferase
KEGG reaction R05630

[Equation]
UDP-N-acetylmuramoyl-L-alanyl-D-glutamyl-6-carboxy-L-lysyl-D-alanyl-D-alanine + di-trans,poly-cis-Undecaprenyl phosphate <=> UMP + Undecaprenyl-diphospho-N-acetylmuramoyl-L-alanyl-D-glutamyl-meso-2,6-diaminopimeloyl-D-alanyl-D-alanine

[Compounds]
* UMP (C00105, C9H13N2O9P)
* UDP-N-acetylmuramoyl-L-alanyl-D-glutamyl-6-carboxy-L-lysyl-D-alanyl-D-alanine (C04882, C41H65N9O28P2)
* Undecaprenyl-diphospho-N-acetylmuramoyl-L-alanyl-D-glutamyl-meso-2,6-diaminopimeloyl-D-alanyl-D-alanine (C05897, C87H143N7O23P2)
* di-trans,poly-cis-Undecaprenyl phosphate (C17556, C55H91O4P)

[Substrate-product pairs]
* UMP / UDP-N-acetylmuramoyl-L-alanyl-D-glutamyl-6-carboxy-L-lysyl-D-alanyl-D-alanine (RC00002)
* Undecaprenyl-diphospho-N-acetylmuramoyl-L-alanyl-D-glutamyl-meso-2,6-diaminopimeloyl-D-alanyl-D-alanine / di-trans,poly-cis-Undecaprenyl phosphate (RC00002)

[Pathways]
* Peptidoglycan biosynthesis (map00550)
* Metabolic pathways (map01100)

[Enzymes]
* phospho-N-acetylmuramoyl-pentapeptide-transferase (EC 2.7.8.13)

[Orthologs]
* phospho-N-acetylmuramoyl-pentapeptide-transferase (mraY, K01000): E. coli mraY

[Cross-references]
* RHEA: 28389
